# Non-lysosomal glucosylceramidase (gene GBA2, UniProt Q9HCG7, HMDBP09169, locus 9p13.3); also called Beta-glucocerebrosidase 2, Beta-glucosidase 2, Glucosylceramidase 2, NLGase

Organism: Homo sapiens
Type: enzyme
EC: 3.2.1.45, 2.4.1.-, 3.2.1.-, 3.2.1.46
Location: Cell membrane; Single-pass membrane protein
General function: Involved in catalytic activity
Specific function: Non-lysosomal glucosylceramidase that catalyzes the conversion of glucosylceramide to free glucose and ceramide. Involved in sphingomyelin generation and prevention of glycolipid accumulation. May also catalyze the hydrolysis of bile acid 3-O-glucosides, however, the relevance of such activity is unclear in vivo.
Domains: DUF608 (PF04685), GBA2_N (PF12215)

## Reactions
D-glucosyl-N-acylsphingosine + Water = D-Glucose + N-acylsphingosine (experimental data)

## Associated metabolites
Glucosylsphingosine; GlcCer(d18:1/26:0); GlcCer(d18:1/12:0); GlcCer(d18:1/24:0); GlcCer(d18:1/18:0); GlcCer(d18:1/25:0); GlcCer(d18:1/9Z-18:1); GlcCer(d18:1/20:0); GlcCer(d18:1/16:0); GlcCer(d18:1/22:0); Cer(d18:1/23:0); Cer(d18:1/12:0); Cer(d18:1/18:1(9Z)); Cer(d18:1/16:0); Cer(d18:1/18:0); Cer(d18:1/20:0); Cer(d18:1/22:0); Cer(d18:1/24:1(15Z)); Cer(d18:1/26:0); Cer(d18:1/24:0); Cer(d18:1/25:0); Dihydroceramide; Cer(t18:0/16:0); Cer(d18:0/12:0); Cer(d18:0/14:0); Cer(d18:0/16:0); Cer(d18:0/18:0); Cer(d18:0/18:1(11Z)); Cer(d18:0/18:1(9Z)); Cer(d18:0/20:0); Cer(d18:0/22:0); Cer(d18:0/22:1(13Z)); Cer(d18:0/23:0); Cer(d18:0/24:0); Cer(d18:0/24:1(15Z)); Cer(d18:0/25:0); Cer(d18:0/26:0); Cer(d18:0/26:1(17Z)); Cer(d18:1/14:0); Cer(d18:1/18:1(11Z)); Cer(d18:1/22:1(13Z)); SM(d18:1/18:0); LysoSM(d18:1); SM(d18:0/16:0); SM(d18:1/16:0); SM(d16:1/24:1(15Z)); SM(d17:1/24:0); SM(d17:1/24:1(15Z)); SM(d18:1/24:0); SM(d18:1/26:0); SM(d19:1/24:1(15Z)); LysoSM(d18:0); SM(d18:0/12:0); SM(d18:0/14:0); SM(d18:0/18:0); SM(d18:0/18:1(11Z)); SM(d18:0/18:1(9Z)); SM(d18:0/20:0); SM(d18:0/22:0); SM(d18:0/22:1(13Z)); SM(d18:0/23:0); SM(d18:0/24:0); SM(d18:0/24:1(15Z)); SM(d18:1/12:0); SM(d18:1/14:0); SM(d18:1/18:1(11Z)); SM(d18:1/18:1(9Z)); SM(d18:1/20:0); SM(d18:1/22:0); SM(d18:1/22:1(13Z)); SM(d18:1/23:0); SM(d18:1/24:1(15Z)); Sphingosine; Sphingosine 1-phosphate; Galactosylsphingosine; Phytosphingosine; Phytosphingosine-1-P; Sphinganine; Sphinganine 1-phosphate; 3-Dehydrosphinganine; 3-O-Sulfogalactosylceramide (d18:1/24:0); Galabiosylceramide (d18:1/9Z-18:1); Galabiosylceramide (d18:1/16:0); Galabiosylceramide (d18:1/18:0); Galabiosylceramide (d18:1/20:0); Galabiosylceramide (d18:1/22:0); Galabiosylceramide (d18:1/24:1(15Z)); Galabiosylceramide (d18:1/26:1(17Z)); Galabiosylceramide (d18:1/26:0); Galabiosylceramide (d18:1/24:0); Galabiosylceramide (d18:1/25:0); LacCer(d18:1/12:0); LacCer(d18:1/24:1(15Z)); LacCer(d18:1/26:1(17Z)); LacCer(d18:1/26:0); LacCer(d18:1/25:0); Trihexosylceramide (d18:1/12:0); Trihexosylceramide (d18:1/9Z-18:1); Trihexosylceramide (d18:1/16:0); Trihexosylceramide (d18:1/18:0); Trihexosylceramide (d18:1/20:0); Trihexosylceramide (d18:1/22:0); Trihexosylceramide (d18:1/24:1(15Z)); Trihexosylceramide (d18:1/26:1(17Z)); Trihexosylceramide (d18:1/24:0); Trihexosylceramide (d18:1/25:0); Tetrahexosylceramide (d18:1/12:0); Tetrahexosylceramide (d18:1/9Z-18:1); Tetrahexosylceramide (d18:1/16:0); Tetrahexosylceramide (d18:1/18:0); Tetrahexosylceramide (d18:1/20:0); Tetrahexosylceramide (d18:1/22:0); Tetrahexosylceramide (d18:1/24:1(15Z)); Tetrahexosylceramide (d18:1/26:1(17Z)); Tetrahexosylceramide (d18:1/26:0); Tetrahexosylceramide (d18:1/24:0); Tetrahexosylceramide (d18:1/25:0); GlcCer(d18:1/24:1(15Z)); GlcCer(d18:1/26:1(17Z)); LacCer(d18:1/16:0); Galactosylceramide (d18:1/16:0); Galactosylceramide (d18:1/18:0); Galactosylceramide (d18:1/20:0); Galactosylceramide (d18:1/22:0); Galactosylceramide (d18:1/24:1(15Z)); Galactosylceramide (d18:1/26:1(17Z)); Galactosylceramide (d18:1/18:1(9Z)); LacCer(d18:1/18:0); Lactosyceramide (d18:1/18:1(9Z)); LacCer(d18:1/22:0); LacCer(d18:1/24:0); Inositol-P-ceramide; Mannosyl-diinositol-phosphorylceramide; Mannosyl-inositol-phosphorylceramide; 3-O-Sulfogalactosylceramide (d18:1/12:0); 3-O-Sulfogalactosylceramide (d18:1/14:0); 3-O-Sulfogalactosylceramide (d18:1/16:0); 3-O-Sulfogalactosylceramide (d18:1/18:0); 3-O-Sulfogalactosylceramide (d18:1/20:0); 3-O-Sulfogalactosylceramide (d18:1/22:0); 3-O-Sulfogalactosylceramide (d18:1/18:1(9Z)); 3-O-Sulfogalactosylceramide (d18:1/24:1(15Z)); 3-O-Sulfogalactosylceramide (d18:1/26:1(17Z)); Galactosylceramide (d18:1/12:0); Galactosylceramide (d18:1/14:0); N-Glycoloylganglioside GM2; N-Glycoloylganglioside GM1; Ganglioside GM3 (d18:1/12:0); Ganglioside GM3 (d18:1/9Z-18:1); Ganglioside GM3 (d18:1/16:0); Ganglioside GM3 (d18:1/18:0); Ganglioside GM3 (d18:1/20:0); Ganglioside GM3 (d18:1/22:0); Ganglioside GM3 (d18:1/24:1(15Z)); Ganglioside GM3 (d18:1/26:1(17Z))); Ganglioside GM3 (d18:1/26:0); Ganglioside GM3 (d18:1/24:0); Ganglioside GM3 (d18:1/25:0); Ganglioside GM1 (18:1/12:0); Ganglioside GM1 (18:1/9Z-18:1); Ganglioside GM1 (18:1/16:0); Ganglioside GM1 (18:1/18:0); Ganglioside GM1 (18:1/20:0); Ganglioside GM1 (18:1/22:0); Ganglioside GM1 (d18:1/24:1(15Z)); Ganglioside GM1 (d18:1/26:1(17Z))); Ganglioside GM1 (d18:1/26:0); Ganglioside GM1 (d18:1/24:0); Ganglioside GM1 (d18:1/25:0); Ganglioside GM2 (d18:1/12:0); Ganglioside GM2 (d18:1/9Z-18:1); Ganglioside GM2 (d18:1/16:0); Ganglioside GM2 (d18:1/18:0); Ganglioside GM2 (d18:1/20:0); Ganglioside GM2 (d18:1/22:0); Ganglioside GM2 (d18:1/24:1(15Z)); Ganglioside GM2 (d18:1/26:1(17Z)); Ganglioside GM2 (d18:1/26:0); Ganglioside GM2 (d18:1/24:0); Ganglioside GM2 (d18:1/25:0); Ganglioside GM1 (d18:0/12:0); Ganglioside GM1 (d18:0/14:0); Ganglioside GM1 (d18:0/16:0); Ganglioside GM1 (d18:0/18:0); Ganglioside GM1 (d18:0/18:1(11Z)); Ganglioside GM1 (d18:0/18:1(9Z)); Ganglioside GM1 (d18:0/20:0); Ganglioside GM1 (d18:0/22:0); Ganglioside GM1 (d18:0/22:1(13Z)); Ganglioside GM1 (d18:0/23:0); Ganglioside GM1 (d18:0/24:0); Ganglioside GM1 (d18:0/24:1(15Z)); Ganglioside GM1 (d18:0/25:0); Ganglioside GM1 (d18:0/26:0); Ganglioside GM1 (d18:0/26:1(17Z)); Ganglioside GM1 (d18:1/14:0); Ganglioside GM1 (d18:1/18:1(11Z)); Ganglioside GM1 (d18:1/22:1(13Z)); Ganglioside GM1 (d18:1/23:0); Ganglioside GM2 (d18:0/12:0); Ganglioside GM2 (d18:0/14:0); Ganglioside GM2 (d18:0/16:0); Ganglioside GM2 (d18:0/18:0); Ganglioside GM2 (d18:0/18:1(11Z)); Ganglioside GM2 (d18:0/18:1(9Z)); Ganglioside GM2 (d18:0/20:0); Ganglioside GM2 (d18:0/22:0); Ganglioside GM2 (d18:0/22:1(13Z)); Ganglioside GM2 (d18:0/23:0); Ganglioside GM2 (d18:0/24:0); Ganglioside GM2 (d18:0/24:1(15Z)); Ganglioside GM2 (d18:0/25:0); Ganglioside GM2 (d18:0/26:0); Ganglioside GM2 (d18:0/26:1(17Z)); Ganglioside GM2 (d18:1/14:0); Ganglioside GM2 (d18:1/18:1(11Z)); Ganglioside GM2 (d18:1/22:1(13Z)); Ganglioside GM2 (d18:1/23:0); Ganglioside GM3 (d18:0/12:0); Ganglioside GM3 (d18:0/14:0); Ganglioside GM3 (d18:0/16:0); Ganglioside GM3 (d18:0/18:0); Ganglioside GM3 (d18:0/18:1(11Z)); Ganglioside GM3 (d18:0/18:1(9Z)); Ganglioside GM3 (d18:0/20:0); Ganglioside GM3 (d18:0/22:0); Ganglioside GM3 (d18:0/22:1(13Z)); Ganglioside GM3 (d18:0/23:0); Ganglioside GM3 (d18:0/24:0); Ganglioside GM3 (d18:0/24:1(15Z)); Ganglioside GM3 (d18:0/25:0); Ganglioside GM3 (d18:0/26:0); Ganglioside GM3 (d18:0/26:1(17Z)); Ganglioside GM3 (d18:1/14:0); Ganglioside GM3 (d18:1/18:1(11Z)); Ganglioside GM3 (d18:1/22:1(13Z)); Ganglioside GM3 (d18:1/23:0); Ganglioside GT1b (d18:0/12:0); Ganglioside GT1b (d18:0/14:0); Ganglioside GT1b (d18:0/16:0); Ganglioside GT1b (d18:0/18:0); Ganglioside GT1b (d18:0/18:1(11Z)); Ganglioside GT1b (d18:0/18:1(9Z)); Ganglioside GT1b (d18:0/20:0); Ganglioside GT1b (d18:0/22:0); Ganglioside GT1b (d18:0/22:1(13Z)); Ganglioside GT1b (d18:0/23:0); Ganglioside GT1b (d18:0/24:0); Ganglioside GT1b (d18:0/24:1(15Z)); Ganglioside GT1b (d18:0/25:0); Ganglioside GT1b (d18:0/26:0); Ganglioside GT1b (d18:0/26:1(17Z)); Ganglioside GT1b (d18:1/12:0); Ganglioside GT1b (d18:1/14:0); Ganglioside GT1b (d18:1/16:0); Ganglioside GT1b (d18:1/18:0); Ganglioside GT1b (d18:1/18:1(11Z)); Ganglioside GT1b (d18:1/18:1(9Z)); Ganglioside GT1b (d18:1/20:0); Ganglioside GT1b (d18:1/22:0); Ganglioside GT1b (d18:1/22:1(13Z)); Ganglioside GT1b (d18:1/23:0); Ganglioside GT1b (d18:1/24:0); Ganglioside GT1b (d18:1/24:1(15Z)); Ganglioside GT1b (d18:1/25:0); Ganglioside GT1b (d18:1/26:0); Ganglioside GT1b (d18:1/26:1(17Z)); Ganglioside GT1c (d18:0/12:0); Ganglioside GT1c (d18:0/14:0); Ganglioside GT1c (d18:0/16:0); Ganglioside GT1c (d18:0/18:0); Ganglioside GT1c (d18:0/18:1(11Z)); Ganglioside GT1c (d18:0/18:1(9Z)); Ganglioside GT1c (d18:0/20:0); Ganglioside GT1c (d18:0/22:0); Ganglioside GT1c (d18:0/22:1(13Z)); Ganglioside GT1c (d18:0/23:0); Ganglioside GT1c (d18:0/24:0); Ganglioside GT1c (d18:0/24:1(15Z)); Ganglioside GT1c (d18:0/25:0); Ganglioside GT1c (d18:0/26:0); Ganglioside GT1c (d18:0/26:1(17Z)); Ganglioside GT1c (d18:1/12:0); Ganglioside GT1c (d18:1/14:0); Ganglioside GT1c (d18:1/16:0); Ganglioside GT1c (d18:1/18:0); Ganglioside GT1c (d18:1/18:1(11Z)); Ganglioside GT1c (d18:1/18:1(9Z)); Ganglioside GT1c (d18:1/20:0); Ganglioside GT1c (d18:1/22:0); Ganglioside GT1c (d18:1/22:1(13Z)); Ganglioside GT1c (d18:1/23:0); Ganglioside GT1c (d18:1/24:0); Ganglioside GT1c (d18:1/24:1(15Z)); Ganglioside GT1c (d18:1/25:0); Ganglioside GT1c (d18:1/26:0); Ganglioside GT1c (d18:1/26:1(17Z)); Ganglioside GT2 (d18:0/12:0); Ganglioside GT2 (d18:0/14:0); Ganglioside GT2 (d18:0/16:0); Ganglioside GT2 (d18:0/18:0); Ganglioside GT2 (d18:0/18:1(11Z)); Ganglioside GT2 (d18:0/18:1(9Z)); Ganglioside GT2 (d18:0/20:0); Ganglioside GT2 (d18:0/22:0); Ganglioside GT2 (d18:0/22:1(13Z)); Ganglioside GT2 (d18:0/23:0); Ganglioside GT2 (d18:0/24:0); Ganglioside GT2 (d18:0/24:1(15Z)); Ganglioside GT2 (d18:0/25:0); Ganglioside GT2 (d18:0/26:0); Ganglioside GT2 (d18:0/26:1(17Z)); Ganglioside GT2 (d18:1/12:0); Ganglioside GT2 (d18:1/14:0); Ganglioside GT2 (d18:1/16:0); Ganglioside GT2 (d18:1/18:0); Ganglioside GT2 (d18:1/18:1(11Z)); Ganglioside GT2 (d18:1/18:1(9Z)); Ganglioside GT2 (d18:1/20:0); Ganglioside GT2 (d18:1/22:0); Ganglioside GT2 (d18:1/22:1(13Z)); Ganglioside GT2 (d18:1/23:0); Ganglioside GT2 (d18:1/24:0); Ganglioside GT2 (d18:1/24:1(15Z)); Ganglioside GT2 (d18:1/25:0); Ganglioside GT2 (d18:1/26:0); Ganglioside GT2 (d18:1/26:1(17Z)); Ganglioside GT3 (d18:0/12:0); Ganglioside GT3 (d18:0/14:0); Ganglioside GT3 (d18:0/16:0); Ganglioside GT3 (d18:0/18:0); Ganglioside GT3 (d18:0/18:1(11Z)); Ganglioside GT3 (d18:0/18:1(9Z)); Ganglioside GT3 (d18:0/20:0); Ganglioside GT3 (d18:0/22:0); Ganglioside GT3 (d18:0/22:1(13Z)); Ganglioside GT3 (d18:0/23:0); Ganglioside GT3 (d18:0/24:0); Ganglioside GT3 (d18:0/24:1(15Z)); Ganglioside GT3 (d18:0/25:0); Ganglioside GT3 (d18:0/26:0); Ganglioside GT3 (d18:0/26:1(17Z)); Ganglioside GT3 (d18:1/12:0); Ganglioside GT3 (d18:1/14:0); Ganglioside GT3 (d18:1/16:0); Ganglioside GT3 (d18:1/18:0); Ganglioside GT3 (d18:1/18:1(11Z)); Ganglioside GT3 (d18:1/18:1(9Z)); Ganglioside GT3 (d18:1/20:0); Ganglioside GT3 (d18:1/22:0); Ganglioside GT3 (d18:1/22:1(13Z)); Ganglioside GT3 (d18:1/23:0); Ganglioside GT3 (d18:1/24:0); Ganglioside GT3 (d18:1/24:1(15Z)); Ganglioside GT3 (d18:1/25:0); Ganglioside GT3 (d18:1/26:0); Ganglioside GT3 (d18:1/26:1(17Z)); Ganglioside GD3 (d18:1/12:0); Ganglioside GD3 (d18:1/9Z-18:1); Ganglioside GD3 (d18:1/16:0); Ganglioside GD3 (d18:1/18:0); Ganglioside GD3 (d18:1/20:0); Ganglioside GD3 (d18:1/22:0); Ganglioside GD3 (d18:1/24:1(15Z)); Ganglioside GD3 (d18:1/26:1(17Z)); Ganglioside GD3 (d18:1/26:0); Ganglioside GD3 (d18:1/24:0); Ganglioside GD3 (d18:1/25:0); Ganglioside GD2 (d18:1/12:0); Ganglioside GD2 (d18:1/9Z-18:1); Ganglioside GD2 (d18:1/16:0); Ganglioside GD2 (d18:1/18:0); Ganglioside GD2 (d18:1/20:0); Ganglioside GD2 (d18:1/22:0); Ganglioside GD2 (d18:1/24:1(15Z)); Ganglioside GD2 (d18:1/26:1(15Z)); Ganglioside GD2 (d18:1/26:0); Ganglioside GD2 (d18:1/24:0); Ganglioside GD2 (d18:1/25:0); Ganglioside GD1a (d18:0/12:0); Ganglioside GD1a (d18:0/14:0); Ganglioside GD1a (d18:0/16:0); Ganglioside GD1a (d18:0/18:0); Ganglioside GD1a (d18:0/18:1(11Z)); Ganglioside GD1a (d18:0/18:1(9Z)); Ganglioside GD1a (d18:0/20:0); Ganglioside GD1a (d18:0/22:0); Ganglioside GD1a (d18:0/22:1(13Z)); Ganglioside GD1a (d18:0/23:0); Ganglioside GD1a (d18:0/24:0); Ganglioside GD1a (d18:0/24:1(15Z)); Ganglioside GD1a (d18:0/25:0); Ganglioside GD1a (d18:0/26:0); Ganglioside GD1a (d18:0/26:1(17Z)); Ganglioside GD1a (d18:1/12:0); Ganglioside GD1a (d18:1/14:0); Ganglioside GD1a (d18:1/16:0); Ganglioside GD1a (d18:1/18:0); Ganglioside GD1a (d18:1/18:1(11Z)); Ganglioside GD1a (d18:1/18:1(9Z)); Ganglioside GD1a (d18:1/20:0); Ganglioside GD1a (d18:1/22:0); Ganglioside GD1a (d18:1/22:1(13Z)); Ganglioside GD1a (d18:1/23:0); Ganglioside GD1a (d18:1/24:0); Ganglioside GD1a (d18:1/24:1(15Z)); Ganglioside GD1a (d18:1/25:0); Ganglioside GD1a (d18:1/26:0); Ganglioside GD1a (d18:1/26:1(17Z)); Ganglioside GD1b (d18:0/12:0); Ganglioside GD1b (d18:0/14:0); Ganglioside GD1b (d18:0/16:0); Ganglioside GD1b (d18:0/18:0); Ganglioside GD1b (d18:0/18:1(11Z)); Ganglioside GD1b (d18:0/18:1(9Z)); Ganglioside GD1b (d18:0/20:0); Ganglioside GD1b (d18:0/22:0); Ganglioside GD1b (d18:0/22:1(13Z)); Ganglioside GD1b (d18:0/23:0); Ganglioside GD1b (d18:0/24:0); Ganglioside GD1b (d18:0/24:1(15Z)); Ganglioside GD1b (d18:0/25:0); Ganglioside GD1b (d18:0/26:0); Ganglioside GD1b (d18:0/26:1(17Z)); Ganglioside GD1b (d18:1/12:0); Ganglioside GD1b (d18:1/14:0); Ganglioside GD1b (d18:1/16:0); Ganglioside GD1b (d18:1/18:0); Ganglioside GD1b (d18:1/18:1(11Z)); Ganglioside GD1b (d18:1/18:1(9Z)); Ganglioside GD1b (d18:1/20:0); Ganglioside GD1b (d18:1/22:0); Ganglioside GD1b (d18:1/22:1(13Z)); Ganglioside GD1b (d18:1/23:0); Ganglioside GD1b (d18:1/24:0); Ganglioside GD1b (d18:1/24:1(15Z)); Ganglioside GD1b (d18:1/25:0); Ganglioside GD1b (d18:1/26:0); Ganglioside GD1b (d18:1/26:1(17Z)); Ganglioside GD2 (d18:0/12:0); Ganglioside GD2 (d18:0/14:0); Ganglioside GD2 (d18:0/16:0); Ganglioside GD2 (d18:0/18:0); Ganglioside GD2 (d18:0/18:1(11Z)); Ganglioside GD2 (d18:0/18:1(9Z)); Ganglioside GD2 (d18:0/20:0); Ganglioside GD2 (d18:0/22:0); Ganglioside GD2 (d18:0/22:1(13Z)); Ganglioside GD2 (d18:0/23:0); Ganglioside GD2 (d18:0/24:0); Ganglioside GD2 (d18:0/24:1(15Z)); Ganglioside GD2 (d18:0/25:0); Ganglioside GD2 (d18:0/26:0); Ganglioside GD2 (d18:0/26:1(17Z)); Ganglioside GD2 (d18:1/14:0); Ganglioside GD2 (d18:1/18:1(11Z)); Ganglioside GD2 (d18:1/22:1(13Z)); Ganglioside GD2 (d18:1/23:0); Ganglioside GD3 (d18:0/12:0); Ganglioside GD3 (d18:0/14:0); Ganglioside GD3 (d18:0/16:0); Ganglioside GD3 (d18:0/18:0); Ganglioside GD3 (d18:0/18:1(11Z)); Ganglioside GD3 (d18:0/18:1(9Z)); Ganglioside GD3 (d18:0/20:0); Ganglioside GD3 (d18:0/22:0); Ganglioside GD3 (d18:0/22:1(13Z)); Ganglioside GD3 (d18:0/23:0); Ganglioside GD3 (d18:0/24:0); Ganglioside GD3 (d18:0/24:1(15Z)); Ganglioside GD3 (d18:0/25:0); Ganglioside GD3 (d18:0/26:0); Ganglioside GD3 (d18:0/26:1(17Z)); Ganglioside GD3 (d18:1/14:0); Ganglioside GD3 (d18:1/18:1(11Z)); Ganglioside GD3 (d18:1/22:1(13Z)); Ganglioside GD3 (d18:1/23:0); Ganglioside GQ1c (d18:0/12:0); Ganglioside GQ1c (d18:0/14:0); Ganglioside GQ1c (d18:0/16:0); Ganglioside GQ1c (d18:0/18:0); Ganglioside GQ1c (d18:0/18:1(11Z)); Ganglioside GQ1c (d18:0/18:1(9Z)); Ganglioside GQ1c (d18:0/20:0); Ganglioside GQ1c (d18:0/22:0); Ganglioside GQ1c (d18:0/22:1(13Z)); Ganglioside GQ1c (d18:0/23:0); Ganglioside GQ1c (d18:0/24:0); Ganglioside GQ1c (d18:0/24:1(15Z)); Ganglioside GQ1c (d18:0/25:0); Ganglioside GQ1c (d18:0/26:0); Ganglioside GQ1c (d18:0/26:1(17Z)); Ganglioside GQ1c (d18:1/12:0); Ganglioside GQ1c (d18:1/14:0); Ganglioside GQ1c (d18:1/16:0); Ganglioside GQ1c (d18:1/18:0); Ganglioside GQ1c (d18:1/18:1(11Z)); Ganglioside GQ1c (d18:1/18:1(9Z)); Ganglioside GQ1c (d18:1/20:0); Ganglioside GQ1c (d18:1/22:0); Ganglioside GQ1c (d18:1/22:1(13Z)); Ganglioside GQ1c (d18:1/23:0); Ganglioside GQ1c (d18:1/24:0); Ganglioside GQ1c (d18:1/24:1(15Z)); Ganglioside GQ1c (d18:1/25:0); Ganglioside GQ1c (d18:1/26:0); Ganglioside GQ1c (d18:1/26:1(17Z)); SM(d18:1/26:1(17Z)); SM(d18:0/14:1(9Z)(OH)); SM(d18:0/16:1(9Z)(OH)); SM(d18:0/16:1(9Z)); SM(d18:0/20:2(11Z,14Z)); SM(d18:0/22:1(13Z)(OH)); SM(d18:0/22:2(13Z,16Z)(OH)); SM(d18:0/22:3(10Z,13Z,16Z)); SM(d18:0/24:1(15Z)(OH)); Water; D-Glucose; Bile acid

## Gene Ontology
Biological process: glucosylceramide catabolic process; glycosphingolipid metabolic process; bile acid metabolic process; glycoside catabolic process; phospholipid metabolic process
Cellular component: integral to membrane; plasma membrane; smooth endoplasmic reticulum
Component: cell part; membrane; membrane part; intrinsic to membrane; integral to membrane
Function: catalytic activity; glucosylceramidase activity; hydrolase activity, hydrolyzing o-glycosyl compounds; hydrolase activity; hydrolase activity, acting on glycosyl bonds
Molecular function: glucosylceramidase activity; beta-glucosidase activity
Process: metabolic process; primary metabolic process; lipid metabolic process; cellular lipid metabolic process; glucosylceramide catabolic process; glucosylceramide metabolic process; sphingolipid metabolic process; glycosylceramide metabolic process; glycolipid metabolic process; membrane lipid metabolic process

## References
PMID 14702039, PMID 15489334, PMID 15164053, PMID 17974005, PMID 10997877, PMID 11489889, PMID 9111029, PMID 17105727